MNXR174121: glycolipid 6-alpha-mannosyltransferase

Reaction: GDP-alpha-D-mannose + Lipid-linked-mannosyl-oligos = Lipid-linked-16-mannosyl-mannose-oligos
Not balanced or not checked.
Compounds:
- GDP-alpha-D-mannose (MNXM1104188; chebi:57527), C16H23N5O16P2, charge -2, SMILES NC1=NC2=C(N=CN2[C@@H]2O[C@H](COP(=O)([O-])OP(=O)([O-])O[C@H]3O[C@H](CO)[C@@H](O)[C@H](O)[C@@H]3O)[C@@H](O)[C@H]2O)C(=O)N1
- Lipid-linked-mannosyl-oligos (MNXM19082; seedM:cpd27413)
- Lipid-linked-16-mannosyl-mannose-oligos (MNXM19081; seedM:cpd27412)
EC numbers: 2.4.1.232 (initiation-specific alpha-1,6-mannosyltransferase)

The same reaction in each source database:
- ModelSEED rxn17581 (glycolipid 6-alpha-mannosyltransferase; 2.4.1.232-RXN.c; GDP-mannose:glycolipid 1,6-alpha-D-mannosyltransferase; GDP-mannose:oligosaccharide 1,6-alpha-D-mannosyltransferase; GDP-mannose:oligosaccharide 6-alpha-D-mannosyltransferase; alpha-1,6-mannosyltransferase; initiation-specific alpha-1,6-mannosyltransferase): GDP-mannose + Lipid-linked-mannosyl-oligos = Lipid-linked-16-mannosyl-mannose-oligos
